Organism: Homo sapiens
Source: DIANA-TarBase

Experimentally supported targets (55):
AKNA APIP ARCN1 ATXN1 CDAN1 CHD9 CILP DDX59 ENTREP3 ERC1 FAM3C GPR63 GTF2H3 H4C8 HSPA1L IGSF1 IL21R IQGAP1 KLHL5 LMTK2 MACF1 MARCHF9 MBD6 MED1 MINDY1
MS4A1 MYH9 NSD1 NSUN6 NUBP1 OBI1 OSER1 PIK3AP1 PKD1 PPP4R3A PREP PTPRN2 QARS1 RAB11A RBBP4 RBFOX2 RIMOC1 RPN1 RTCB SGK3 SLU7 SRCAP STK35 SUMF2 TFPI2
TMCO6 TMEM245 TSC22D2 TSPYL4 UROD

microRNA: hsa-miR-146b-3p
